Text mining of the figure suggests these Homo sapiens genes: EGFR, SRC, AR

Caption: Testosterone signaling pathways in Sertoli cells. Left (Pathway 1): The classical testosterone signaling pathway: Testosterone diffuses through the plasma membrane and binds with the AR that then undergoes an alteration in conformation allowing it to be released from heat shock proteins (HSP70, HSP90) in the cytoplasm. AR then translocates to the nucleus where it binds to specific DNA sequences called androgen response elements (AREs). AR binding to an ARE allows the recruitment of co-regulators (co-activator or co-repressor proteins) that alter the expression of genes and eventually cellular function. Middle (Pathway 2): The non-classical kinase activation pathway: Testosterone interacts with AR that is then able to bind with and activate Src, which is required for sperm release and germ cell attachment. Src also causes the activation of the EGF receptor that then activates the MAP kinase cascade most likely through Ras resulting in the sequential phosphorylation and activation of RAF and MEK and then ERK, which regulates BTB integrity and germ cell attachment. ERK may also regulate classical pathway-mediated gene expression through pathways that are not yet known for Sertoli cells. ERK also can facilitate non-classical pathway mediated gene expression. For example, ERK activates p90RSK kinase, which is known to phosphorylate CREB on serine 133. As a result, CREB-regulated genes can be induced by testosterone. Right (Pathway 3): The non-classical Ca2+ influx pathway: Testosterone interacts with a receptor in the plasma membrane that has characteristics of a Gq coupled G-protein coupled receptor (GPCR). Phospholipase C (PLC) is activated to cleave PIP2 into IP3 and DAG. Decreased PIP2 concentrations inhibit K+ATP channels causing membrane depolarization and Ca2+ entry via L-type Ca2+ channels.
Paper: The Regulation of Spermatogenesis by Androgens. Lee B. Smith, et al. Semin Cell Dev Biol. ;0:2-13. PMC4043871, F2
Pathway figure: Testosterone signaling pathways in Sertoli cells
